A compound

Properties
* Formula: C13H6Cl6O2
* Exact mass: 403.8499
* Mol weight: 406.89

The compound described above: Hexachlorophene
KEGG compound C08039

Comment
* Same as: D00859

Cross-references
* CAS: 70-30-4
* PubChem: 10239
* PDB-CCD: H3P[PDBj]
* NIKKAJI: J1.935F
